Automatic matches of the figure's words to Homo sapiens gene names (unchecked): TLR10, IL1R1, IRAK1, TLR5, TLR7, TLR6, TLR4, TLR1, IKBKG, TLR3, TLR9, TLR2, MYD88, TLR8, NFKB1

Caption: Schematic illustration of the TLR/IL-1R-IRAK-NFκB connectivity and signaling in AD brain and in IL-1β+Aβ42 peptide-stressed HAG cells. IRAK-1 and IRAK-2 occupy important early control points in TLR/IL-1R-NF-κB signaling pathway (, , ). A membrane-spanning TIR transduces signals triggered by extracellular toxins, peptides, and inflammatory cytokines via MyD88, IRAK-1, and IRAK-2. These ultimately trigger NF-κB-mediated inflammatory gene expression, neuropathology, and an altered innate immune response. The TLR/IL-1R shown here is generic and may represent multiple types of the IL-1 receptor sensor whose identities in the human brain are not well understood (, , , ). The normally high abundance of IRAK-1 in control aging human brain and HAG cells () and the IRAK-1-NF-κB circuit (dotted lines) appears to be virtually shut down by an NF-κB-mediated up-regulation of miRNA-146a (a negative regulator of IRAK-1) and is associated with a shift to strong up-regulation of an NF-κB-activated IRAK-2. IRAK-2 transcription appears to be highly cell-specific as 10-fold differences in the same IRAK-2 immediate promoter construct between A549 and THP-1 cells have been noted (). The current data support previous observations that the IRAK-2-NF-κB signaling loop is strongly self-reinforcing. This may contribute to the sustained activation of NF-κB and its pathogenic consequences in the neurodegenerative process (, , ). Although MyD88, NEMO, IKKα/β, IRAK-4, TRAF6, and other adaptor proteins are known to contribute to homeostatic TIR-IRAK-NF-κB signaling, their interactive role in this pathogenic scheme is currently not known and warrants further study. We have found no change in MyD88, IRAK-4, IRAK-M, or TRAF6 abundance in either AD or stressed HAG cells (, A and B; data not shown), suggesting that IRAK-2 up-regulation alone may be of primary importance in pathogenic signaling. The combinatorial use of miRNA-146a/AM146a () along with selective NF-κB inhibitors (heavy horizontal black bars) may have significant potential as an effective multi-target therapeutic strategy against pathogenic IRAK-2-mediated inflammatory signaling that drives neurodegenerative processes.
Paper: Differential Regulation of Interleukin-1 Receptor-associated Kinase-1 (IRAK-1) and IRAK-2 by MicroRNA-146a and NF-κB in Stressed Human Astroglial Cells and in Alzheimer Disease. Jian Guo Cui, et al. J Biol Chem. 2010 Dec 10;285(50):38951-38960. PMC2998119, F6
Pathway figure: The TLR/IL-1R-IRAK-NFKB connectivity and signaling in AD brain and in IL-1B+AB42 peptide-stressed HAG cells
